pssA-ybfM-psd
Bacillus subtilis 168, DBTBS 4.1

Genes; Synonyms; Direction; Genome position; function, COG ID and conserved groups, where given
pssA; pss; +; 247744..248277; COG1183I; x1012-BAC
ybfM; +; 248268..248756; COG0586S
psd; +; 248749..249540; COG0688I
Operon evidence: Northern blotting (1.9 kb transcript)
Reference: Cao M & Helmann JD (2004), Matsumoto K, et al. (1998)
Comments: Matsumoto et al. found a terminator-like sequence inside ybfM; its significance is unknown.
Binding factor
Regulation; Location; Absolute position; Binding seq.(cis-element); Experimental evidence
SigA; Promoter; ND; 247514..247559; GCGTCTTGTCCTTTTTATGCGGGGGGATAAAATAGTAAGGAACATG
Cao M & Helmann JD (2004): ROMA RG
SigA; Promoter; ND; 247574..247618; CATTTTTCAAAAGGTAACAAATGTTGTATAATAATAGAATTTGAA
Cao M & Helmann JD (2004): ROMA RG
SigX; Promoter; -39:+8; 247672..247718; TTCCTGTAACGCTATTCGATCACTATCGTCAAATAATATAGATGGTT
Cao M & Helmann JD (2004): ROMA RG
Terminator sequence; Absolute position; Position from stop codon; Free energy [kcal/mol]
Downstream of
AAAAAGAGGAGCTTGCATAAACGCAGCGCCTCTTTTTTTGAAGAAAG >>>>>>>>>>> <<<<<<<<<<
psd
